perfluorooctane sulfonic acid (part 26 of 39)
Mus musculus, Comparative Toxicogenomics Database, MeSH C076994

- [perfluorooctane sulfonic acid co-treated with Pectins] results in increased expression of PRDX3 mRNA (PMID 36331819)
- [perfluorooctane sulfonic acid co-treated with Cellulose] results in decreased expression of PRDX4 mRNA (PMID 36331819)
- [perfluorooctane sulfonic acid co-treated with Inulin] results in decreased expression of PRDX4 mRNA (PMID 36331819)
- [perfluorooctane sulfonic acid co-treated with Pectins] results in decreased expression of PRDX4 mRNA (PMID 36331819)
- [perfluorooctane sulfonic acid co-treated with Cellulose] results in increased expression of PRDX5 mRNA (PMID 36331819)
- [perfluorooctane sulfonic acid co-treated with Pectins] results in increased expression of PRDX5 mRNA (PMID 36331819)
- [perfluorooctane sulfonic acid co-treated with Pectins] results in decreased expression of PREB mRNA (PMID 36331819)
- [perfluorooctane sulfonic acid co-treated with Cellulose] results in increased expression of PRELID2 mRNA (PMID 36331819)
- [perfluorooctane sulfonic acid co-treated with Inulin] results in decreased expression of PRELP mRNA (PMID 36331819)
- [perfluorooctane sulfonic acid co-treated with Cellulose] results in decreased expression of PREPL mRNA (PMID 36331819)
- [perfluorooctane sulfonic acid co-treated with Inulin] results in decreased expression of PREPL mRNA (PMID 36331819)
- [perfluorooctane sulfonic acid co-treated with Cellulose] results in increased expression of PRG4 mRNA (PMID 36331819)
- [perfluorooctane sulfonic acid co-treated with Pectins] results in increased expression of PRG4 mRNA (PMID 36331819)
- [perfluorooctane sulfonic acid co-treated with Cellulose] results in decreased expression of PRICKLE1 mRNA (PMID 36331819)
- [perfluorooctane sulfonic acid co-treated with Cellulose] results in increased expression of PRKAB1 mRNA (PMID 36331819)
- [perfluorooctane sulfonic acid co-treated with Cellulose] results in decreased expression of PRKACA mRNA (PMID 36331819)
- [perfluorooctane sulfonic acid co-treated with Cellulose] results in decreased expression of PRKAR1A mRNA (PMID 36331819)
- [perfluorooctane sulfonic acid co-treated with Inulin] results in decreased expression of PRKAR1A mRNA (PMID 36331819)
- [perfluorooctane sulfonic acid co-treated with Pectins] results in decreased expression of PRKAR1B mRNA (PMID 36331819)
- [perfluorooctane sulfonic acid co-treated with Cellulose] results in decreased expression of PRKAR2A mRNA (PMID 36331819)
- [perfluorooctane sulfonic acid co-treated with Cellulose] results in increased expression of PRKCA mRNA (PMID 36331819)
- [perfluorooctane sulfonic acid co-treated with Cellulose] results in decreased expression of PRKCZ mRNA (PMID 36331819)
- [perfluorooctane sulfonic acid co-treated with Cellulose] results in increased expression of PRKD1 mRNA (PMID 36331819)
- [perfluorooctane sulfonic acid co-treated with Cellulose] results in decreased expression of PRKD3 mRNA (PMID 36331819)
- [perfluorooctane sulfonic acid co-treated with Cellulose] results in increased expression of PRKDC mRNA (PMID 36331819)
- [perfluorooctane sulfonic acid co-treated with Cellulose] results in increased expression of PRKG1 mRNA (PMID 36331819)
- [perfluorooctane sulfonic acid co-treated with Cellulose] results in increased expression of PRKN mRNA (PMID 36331819)
- [perfluorooctane sulfonic acid co-treated with Pectins] results in increased expression of PRKRA mRNA (PMID 36331819)
- [perfluorooctane sulfonic acid co-treated with Cellulose] results in increased expression of PRKX mRNA (PMID 36331819)
- [perfluorooctane sulfonic acid co-treated with Cellulose] results in decreased expression of PRLR mRNA (PMID 36331819)
- [perfluorooctane sulfonic acid co-treated with Inulin] results in decreased expression of PRLR mRNA (PMID 36331819)
- [perfluorooctane sulfonic acid co-treated with Pectins] results in decreased expression of PRLR mRNA (PMID 36331819)
- [perfluorooctane sulfonic acid co-treated with Cellulose] results in increased expression of PRMT1 mRNA (PMID 36331819)
- [perfluorooctane sulfonic acid co-treated with Pectins] results in increased expression of PRMT1 mRNA (PMID 36331819)
- [perfluorooctane sulfonic acid co-treated with Cellulose] results in increased expression of PRMT3 mRNA (PMID 36331819)
- [perfluorooctane sulfonic acid co-treated with Cellulose] results in increased expression of PRMT5 mRNA (PMID 36331819)
- [perfluorooctane sulfonic acid co-treated with Cellulose] results in increased expression of PRMT7 mRNA (PMID 36331819)
- [perfluorooctane sulfonic acid co-treated with Pectins] results in increased expression of PRMT7 mRNA (PMID 36331819)
- [perfluorooctane sulfonic acid co-treated with Inulin] results in increased expression of PRMT9 mRNA (PMID 36331819)
- [perfluorooctane sulfonic acid co-treated with Cellulose] results in increased expression of PRNP mRNA (PMID 36331819)
- [perfluorooctane sulfonic acid co-treated with Inulin] results in increased expression of PRNP mRNA (PMID 36331819)
- [perfluorooctane sulfonic acid co-treated with Pectins] results in increased expression of PRNP mRNA (PMID 36331819)
- [perfluorooctane sulfonic acid co-treated with Cellulose] results in decreased expression of PROB1 mRNA (PMID 36331819)
- [perfluorooctane sulfonic acid co-treated with Inulin] results in decreased expression of PROB1 mRNA (PMID 36331819)
- [perfluorooctane sulfonic acid co-treated with Pectins] results in decreased expression of PROB1 mRNA (PMID 36331819)
- [perfluorooctane sulfonic acid co-treated with Cellulose] results in decreased expression of PROC mRNA (PMID 36331819)
- [perfluorooctane sulfonic acid co-treated with Cellulose] results in decreased expression of PRODH mRNA (PMID 36331819)
- [perfluorooctane sulfonic acid co-treated with Inulin] results in increased expression of PRODH2 mRNA (PMID 36331819)
- [perfluorooctane sulfonic acid co-treated with Cellulose] results in decreased expression of PROK1 mRNA (PMID 36331819)
- [perfluorooctane sulfonic acid co-treated with Pectins] results in decreased expression of PROK1 mRNA (PMID 36331819)
- [perfluorooctane sulfonic acid co-treated with Inulin] results in decreased expression of PROM1 mRNA (PMID 36331819)
- [perfluorooctane sulfonic acid co-treated with Cellulose] results in decreased expression of PROSER1 mRNA (PMID 36331819)
- [perfluorooctane sulfonic acid co-treated with Cellulose] results in decreased expression of PROSER2 mRNA (PMID 36331819)
- [perfluorooctane sulfonic acid co-treated with Pectins] results in decreased expression of PROSER2 mRNA (PMID 36331819)
- [perfluorooctane sulfonic acid co-treated with Cellulose] results in decreased expression of PROX1 mRNA (PMID 36331819)
- [perfluorooctane sulfonic acid co-treated with Cellulose] results in decreased expression of PROZ mRNA (PMID 36331819)
- [perfluorooctane sulfonic acid co-treated with Cellulose] results in increased expression of PRPF19 mRNA (PMID 36331819)
- [perfluorooctane sulfonic acid co-treated with Inulin] results in increased expression of PRPF19 mRNA (PMID 36331819)
- [perfluorooctane sulfonic acid co-treated with Pectins] results in decreased expression of PRPF8 mRNA (PMID 36331819)
- [perfluorooctane sulfonic acid co-treated with Cellulose] results in increased expression of PRR13 mRNA (PMID 36331819)
- [perfluorooctane sulfonic acid co-treated with Cellulose] results in decreased expression of PRR14L mRNA (PMID 36331819)
- [perfluorooctane sulfonic acid co-treated with Cellulose] results in decreased expression of PRR16 mRNA (PMID 36331819)
- [perfluorooctane sulfonic acid co-treated with Pectins] results in decreased expression of PRR16 mRNA (PMID 36331819)
- [perfluorooctane sulfonic acid co-treated with Cellulose] results in increased expression of PRR5 mRNA (PMID 36331819)
- [perfluorooctane sulfonic acid co-treated with Inulin] results in increased expression of PRR5 mRNA (PMID 36331819)
- [perfluorooctane sulfonic acid co-treated with Cellulose] results in decreased expression of PRRC1 mRNA (PMID 36331819)
- [perfluorooctane sulfonic acid co-treated with Inulin] results in decreased expression of PRRC1 mRNA (PMID 36331819)
- [perfluorooctane sulfonic acid co-treated with Pectins] results in decreased expression of PRRC1 mRNA (PMID 36331819)
- [perfluorooctane sulfonic acid co-treated with Pectins] results in decreased expression of PRRC2A mRNA (PMID 36331819)
- [perfluorooctane sulfonic acid co-treated with Inulin] results in increased expression of PRRG2 mRNA (PMID 36331819)
- [perfluorooctane sulfonic acid co-treated with Cellulose] results in increased expression of PRRG4 mRNA (PMID 36331819)
- [perfluorooctane sulfonic acid co-treated with Pectins] results in increased expression of PRRG4 mRNA (PMID 36331819)
- [perfluorooctane sulfonic acid co-treated with Inulin] results in decreased expression of PRRX1 mRNA (PMID 36331819)
- [perfluorooctane sulfonic acid co-treated with Cellulose] results in increased expression of PRSS23 mRNA (PMID 36331819)
- [perfluorooctane sulfonic acid co-treated with Pectins] results in increased expression of PRSS23 mRNA (PMID 36331819)
- [perfluorooctane sulfonic acid co-treated with Cellulose] results in increased expression of PRSS36 mRNA (PMID 36331819)
- [perfluorooctane sulfonic acid co-treated with Pectins] results in increased expression of PRSS36 mRNA (PMID 36331819)
- [perfluorooctane sulfonic acid co-treated with Cellulose] results in increased expression of PRSS8 mRNA (PMID 36331819)
- [perfluorooctane sulfonic acid co-treated with Inulin] results in increased expression of PRSS8 mRNA (PMID 36331819)
- [perfluorooctane sulfonic acid co-treated with Pectins] results in increased expression of PRSS8 mRNA (PMID 36331819)
- [perfluorooctane sulfonic acid co-treated with Cellulose] results in increased expression of PRUNE1 mRNA (PMID 36331819)
- [perfluorooctane sulfonic acid co-treated with Inulin] results in increased expression of PRUNE1 mRNA (PMID 36331819)
- [perfluorooctane sulfonic acid co-treated with Pectins] results in increased expression of PRUNE1 mRNA (PMID 36331819)
- [perfluorooctane sulfonic acid co-treated with Cellulose] results in increased expression of PRXL2A mRNA (PMID 36331819)
- [perfluorooctane sulfonic acid co-treated with Inulin] results in increased expression of PRXL2A mRNA (PMID 36331819)
- [perfluorooctane sulfonic acid co-treated with Pectins] results in increased expression of PRXL2A mRNA (PMID 36331819)
- [perfluorooctane sulfonic acid co-treated with Cellulose] results in increased expression of PRXL2B mRNA (PMID 36331819)
- [perfluorooctane sulfonic acid co-treated with Inulin] results in increased expression of PRXL2B mRNA (PMID 36331819)
- [perfluorooctane sulfonic acid co-treated with Cellulose] results in increased expression of PSAT1 mRNA (PMID 36331819)
- [perfluorooctane sulfonic acid co-treated with Pectins] results in increased expression of PSAT1 mRNA (PMID 36331819)
- [perfluorooctane sulfonic acid co-treated with Cellulose] results in decreased expression of PSD3 mRNA (PMID 36331819)
- [perfluorooctane sulfonic acid co-treated with Cellulose] results in increased expression of PSD4 mRNA (PMID 36331819)
- [perfluorooctane sulfonic acid co-treated with Cellulose] results in decreased expression of PSKH1 mRNA (PMID 36331819)
- [perfluorooctane sulfonic acid co-treated with Pectins] results in decreased expression of PSKH1 mRNA (PMID 36331819)
- [perfluorooctane sulfonic acid co-treated with Cellulose] results in increased expression of PSMA1 mRNA (PMID 36331819)
- [perfluorooctane sulfonic acid co-treated with Inulin] results in increased expression of PSMA1 mRNA (PMID 36331819)
- [perfluorooctane sulfonic acid co-treated with Pectins] results in increased expression of PSMA1 mRNA (PMID 36331819)
- [perfluorooctane sulfonic acid co-treated with Cellulose] results in increased expression of PSMA2 mRNA (PMID 36331819)
- [perfluorooctane sulfonic acid co-treated with Pectins] results in increased expression of PSMA2 mRNA (PMID 36331819)
- [perfluorooctane sulfonic acid co-treated with Cellulose] results in increased expression of PSMA4 mRNA (PMID 36331819)
- [perfluorooctane sulfonic acid co-treated with Inulin] results in increased expression of PSMA4 mRNA (PMID 36331819)
- [perfluorooctane sulfonic acid co-treated with Cellulose] results in increased expression of PSMA5 mRNA (PMID 36331819)
- [perfluorooctane sulfonic acid co-treated with Inulin] results in increased expression of PSMA5 mRNA (PMID 36331819)
- [perfluorooctane sulfonic acid co-treated with Cellulose] results in increased expression of PSMA7 mRNA (PMID 36331819)
- [perfluorooctane sulfonic acid co-treated with Inulin] results in increased expression of PSMA7 mRNA (PMID 36331819)
- [perfluorooctane sulfonic acid co-treated with Pectins] results in increased expression of PSMA7 mRNA (PMID 36331819)
- [perfluorooctane sulfonic acid co-treated with Pectins] results in increased expression of PSMA8 mRNA (PMID 36331819)
- [perfluorooctane sulfonic acid co-treated with Cellulose] results in increased expression of PSMB1 mRNA (PMID 36331819)
- [perfluorooctane sulfonic acid co-treated with Pectins] results in increased expression of PSMB1 mRNA (PMID 36331819)
- [perfluorooctane sulfonic acid co-treated with Cellulose] results in increased expression of PSMB2 mRNA (PMID 36331819)
- [perfluorooctane sulfonic acid co-treated with Cellulose] results in increased expression of PSMB3 mRNA (PMID 36331819)
- [perfluorooctane sulfonic acid co-treated with Pectins] results in increased expression of PSMB3 mRNA (PMID 36331819)
- [perfluorooctane sulfonic acid co-treated with Cellulose] results in increased expression of PSMB4 mRNA (PMID 36331819)
- [perfluorooctane sulfonic acid co-treated with Cellulose] results in increased expression of PSMB5 mRNA (PMID 36331819)
- [perfluorooctane sulfonic acid co-treated with Inulin] results in increased expression of PSMB5 mRNA (PMID 36331819)
- [perfluorooctane sulfonic acid co-treated with Pectins] results in increased expression of PSMB5 mRNA (PMID 36331819)
- [perfluorooctane sulfonic acid co-treated with Cellulose] results in increased expression of PSMB6 mRNA (PMID 36331819)
- [perfluorooctane sulfonic acid co-treated with Pectins] results in increased expression of PSMB6 mRNA (PMID 36331819)
- [perfluorooctane sulfonic acid co-treated with Cellulose] results in increased expression of PSMB7 mRNA (PMID 36331819)
- [perfluorooctane sulfonic acid co-treated with Inulin] results in increased expression of PSMB7 mRNA (PMID 36331819)
- [perfluorooctane sulfonic acid co-treated with Cellulose] results in decreased expression of PSMB8 mRNA (PMID 36331819)
- [perfluorooctane sulfonic acid co-treated with Pectins] results in decreased expression of PSMB8 mRNA (PMID 36331819)
- [perfluorooctane sulfonic acid co-treated with Inulin] results in increased expression of PSMB9 mRNA (PMID 36331819)
- [perfluorooctane sulfonic acid co-treated with Cellulose] results in increased expression of PSMC2 mRNA (PMID 36331819)
- [perfluorooctane sulfonic acid co-treated with Cellulose] results in increased expression of PSMC3 mRNA (PMID 36331819)
- [perfluorooctane sulfonic acid co-treated with Cellulose] results in increased expression of PSMC4 mRNA (PMID 36331819)
- [perfluorooctane sulfonic acid co-treated with Cellulose] results in increased expression of PSMD11 mRNA (PMID 36331819)
- [perfluorooctane sulfonic acid co-treated with Cellulose] results in increased expression of PSMD13 mRNA (PMID 36331819)
- [perfluorooctane sulfonic acid co-treated with Cellulose] results in increased expression of PSMD14 mRNA (PMID 36331819)
- [perfluorooctane sulfonic acid co-treated with Inulin] results in increased expression of PSMD14 mRNA (PMID 36331819)
- [perfluorooctane sulfonic acid co-treated with Cellulose] results in increased expression of PSMD4 mRNA (PMID 36331819)
- [perfluorooctane sulfonic acid co-treated with Pectins] results in increased expression of PSMD4 mRNA (PMID 36331819)
- [perfluorooctane sulfonic acid co-treated with Cellulose] results in increased expression of PSMD5 mRNA (PMID 36331819)
- [perfluorooctane sulfonic acid co-treated with Inulin] results in increased expression of PSMD5 mRNA (PMID 36331819)
- [perfluorooctane sulfonic acid co-treated with Pectins] results in increased expression of PSMD5 mRNA (PMID 36331819)
- [perfluorooctane sulfonic acid co-treated with Cellulose] results in increased expression of PSMD8 mRNA (PMID 36331819)
- [perfluorooctane sulfonic acid co-treated with Pectins] results in increased expression of PSMD8 mRNA (PMID 36331819)
- [perfluorooctane sulfonic acid co-treated with Cellulose] results in decreased expression of PSMD9 mRNA (PMID 36331819)
- [perfluorooctane sulfonic acid co-treated with Cellulose] results in increased expression of PSME1 mRNA (PMID 36331819)
- [perfluorooctane sulfonic acid co-treated with Inulin] results in increased expression of PSME1 mRNA (PMID 36331819)
- [perfluorooctane sulfonic acid co-treated with Pectins] results in increased expression of PSME1 mRNA (PMID 36331819)
- [perfluorooctane sulfonic acid co-treated with Cellulose] results in increased expression of PSME2 mRNA (PMID 36331819)
- [perfluorooctane sulfonic acid co-treated with Inulin] results in increased expression of PSME2 mRNA (PMID 36331819)
- [perfluorooctane sulfonic acid co-treated with Cellulose] results in decreased expression of PSME4 mRNA (PMID 36331819)
- [perfluorooctane sulfonic acid co-treated with Cellulose] results in increased expression of PSMF1 mRNA (PMID 36331819)
- [perfluorooctane sulfonic acid co-treated with Inulin] results in increased expression of PSMF1 mRNA (PMID 36331819)
- [perfluorooctane sulfonic acid co-treated with Pectins] results in increased expression of PSMF1 mRNA (PMID 36331819)
- [perfluorooctane sulfonic acid co-treated with Cellulose] results in increased expression of PSMG1 mRNA (PMID 36331819)
- [perfluorooctane sulfonic acid co-treated with Pectins] results in increased expression of PSMG1 mRNA (PMID 36331819)
- [perfluorooctane sulfonic acid co-treated with Cellulose] results in increased expression of PSMG3 mRNA (PMID 36331819)
- [perfluorooctane sulfonic acid co-treated with Cellulose] results in increased expression of PSMG4 mRNA (PMID 36331819)
- [perfluorooctane sulfonic acid co-treated with Cellulose] results in increased expression of PSPH mRNA (PMID 36331819)
- [perfluorooctane sulfonic acid co-treated with Inulin] results in decreased expression of PTCD2 mRNA (PMID 36331819)
- [perfluorooctane sulfonic acid co-treated with Inulin] results in increased expression of PTDSS1 mRNA (PMID 36331819)
- [perfluorooctane sulfonic acid co-treated with Cellulose] results in decreased expression of PTEN mRNA (PMID 36331819)
- [perfluorooctane sulfonic acid co-treated with Inulin] results in decreased expression of PTGER2 mRNA (PMID 36331819)
- [perfluorooctane sulfonic acid co-treated with Pectins] results in decreased expression of PTGER4 mRNA (PMID 36331819)
- [perfluorooctane sulfonic acid co-treated with Cellulose] results in increased expression of PTGES mRNA (PMID 36331819)
- [perfluorooctane sulfonic acid co-treated with Cellulose] results in increased expression of PTGES3 mRNA (PMID 36331819)
- [perfluorooctane sulfonic acid co-treated with Cellulose] results in increased expression of PTGFRN mRNA (PMID 36331819)
- [perfluorooctane sulfonic acid co-treated with Inulin] results in decreased expression of PTGIS mRNA (PMID 36331819)
- [perfluorooctane sulfonic acid co-treated with Cellulose] results in increased expression of PTGR1 mRNA (PMID 36331819)
- [perfluorooctane sulfonic acid co-treated with Inulin] results in decreased expression of PTH1R mRNA (PMID 36331819)
- [perfluorooctane sulfonic acid co-treated with Pectins] results in decreased expression of PTH1R mRNA (PMID 36331819)
- [perfluorooctane sulfonic acid co-treated with Cellulose] results in decreased expression of PTK2B mRNA (PMID 36331819)
- [perfluorooctane sulfonic acid co-treated with Cellulose] results in decreased expression of PTMA mRNA (PMID 36331819)
- [perfluorooctane sulfonic acid co-treated with Inulin] results in decreased expression of PTMA mRNA (PMID 36331819)
- [perfluorooctane sulfonic acid co-treated with Cellulose] results in decreased expression of PTP4A2 mRNA (PMID 36331819)
- [perfluorooctane sulfonic acid co-treated with Cellulose] results in increased expression of PTP4A3 mRNA (PMID 36331819)
- [perfluorooctane sulfonic acid co-treated with Inulin] results in increased expression of PTP4A3 mRNA (PMID 36331819)
- [perfluorooctane sulfonic acid co-treated with Pectins] results in increased expression of PTP4A3 mRNA (PMID 36331819)
- [perfluorooctane sulfonic acid co-treated with Inulin] results in increased expression of PTPMT1 mRNA (PMID 36331819)
- [perfluorooctane sulfonic acid co-treated with Pectins] results in increased expression of PTPMT1 mRNA (PMID 36331819)
- [perfluorooctane sulfonic acid co-treated with Cellulose] results in decreased expression of PTPN11 mRNA (PMID 36331819)
- [perfluorooctane sulfonic acid co-treated with Cellulose] results in increased expression of PTPN22 mRNA (PMID 36331819)
- [perfluorooctane sulfonic acid co-treated with Cellulose] results in decreased expression of PTPRB mRNA (PMID 36331819)
- [perfluorooctane sulfonic acid co-treated with Cellulose] results in decreased expression of PTPRD mRNA (PMID 36331819)
- [perfluorooctane sulfonic acid co-treated with Inulin] results in decreased expression of PTPRE mRNA (PMID 36331819)
- [perfluorooctane sulfonic acid co-treated with Cellulose] results in decreased expression of PTPRF mRNA (PMID 36331819)
- [perfluorooctane sulfonic acid co-treated with Cellulose] results in decreased expression of PTPRG mRNA (PMID 36331819)
- [perfluorooctane sulfonic acid co-treated with Inulin] results in decreased expression of PTPRG mRNA (PMID 36331819)
- [perfluorooctane sulfonic acid co-treated with Pectins] results in decreased expression of PTPRK mRNA (PMID 36331819)
- [perfluorooctane sulfonic acid co-treated with Cellulose] results in decreased expression of PTPRN mRNA (PMID 36331819)
- [perfluorooctane sulfonic acid co-treated with Cellulose] results in decreased expression of PTPRT mRNA (PMID 36331819)
- [perfluorooctane sulfonic acid co-treated with Pectins] results in decreased expression of PTPRU mRNA (PMID 36331819)
- [perfluorooctane sulfonic acid co-treated with Cellulose] results in increased expression of PTRH1 mRNA (PMID 36331819)
- [perfluorooctane sulfonic acid co-treated with Cellulose] results in increased expression of PTRH2 mRNA (PMID 36331819)
- [perfluorooctane sulfonic acid co-treated with Inulin] results in increased expression of PTRH2 mRNA (PMID 36331819)
- [perfluorooctane sulfonic acid co-treated with Pectins] results in increased expression of PTRH2 mRNA (PMID 36331819)
- [perfluorooctane sulfonic acid co-treated with Pectins] results in increased expression of PTS mRNA (PMID 36331819)
- [perfluorooctane sulfonic acid co-treated with Cellulose] results in increased expression of PTTG1 mRNA (PMID 36331819)
- [perfluorooctane sulfonic acid co-treated with Cellulose] results in increased expression of PUS1 mRNA (PMID 36331819)
- [perfluorooctane sulfonic acid co-treated with Cellulose] results in decreased expression of PUS10 mRNA (PMID 36331819)
- [perfluorooctane sulfonic acid co-treated with Cellulose] results in increased expression of PUS7 mRNA (PMID 36331819)
- [perfluorooctane sulfonic acid co-treated with Cellulose] results in increased expression of PUSL1 mRNA (PMID 36331819)
- [perfluorooctane sulfonic acid co-treated with Inulin] results in increased expression of PUSL1 mRNA (PMID 36331819)
- [perfluorooctane sulfonic acid co-treated with Cellulose] results in increased expression of PVR mRNA (PMID 36331819)
- [perfluorooctane sulfonic acid co-treated with Pectins] results in increased expression of PVT1 mRNA (PMID 36331819)
- [perfluorooctane sulfonic acid co-treated with Cellulose] results in increased expression of PWP2 mRNA (PMID 36331819)
- [perfluorooctane sulfonic acid co-treated with Cellulose] results in increased expression of PWWP4C mRNA (PMID 36331819)
- [perfluorooctane sulfonic acid co-treated with Cellulose] results in decreased expression of PXK mRNA (PMID 36331819)
- [perfluorooctane sulfonic acid co-treated with Inulin] results in decreased expression of PXK mRNA (PMID 36331819)
- [perfluorooctane sulfonic acid co-treated with Pectins] results in decreased expression of PXK mRNA (PMID 36331819)
- [perfluorooctane sulfonic acid co-treated with Cellulose] results in decreased expression of PXMP2 mRNA (PMID 36331819)
- [perfluorooctane sulfonic acid co-treated with Cellulose] results in increased expression of PYCARD mRNA (PMID 36331819)
- [perfluorooctane sulfonic acid co-treated with Cellulose] results in increased expression of PYCR1 mRNA (PMID 36331819)
- [perfluorooctane sulfonic acid co-treated with Cellulose] results in increased expression of PYCR3 mRNA (PMID 36331819)
- [perfluorooctane sulfonic acid co-treated with Inulin] results in increased expression of PYCR3 mRNA (PMID 36331819)
- [perfluorooctane sulfonic acid co-treated with Pectins] results in increased expression of PYCR3 mRNA (PMID 36331819)
- [perfluorooctane sulfonic acid co-treated with Inulin] results in decreased expression of PYGB mRNA (PMID 36331819)
- [perfluorooctane sulfonic acid co-treated with Pectins] results in decreased expression of PYGB mRNA (PMID 36331819)
- [perfluorooctane sulfonic acid co-treated with Cellulose] results in decreased expression of PYGL mRNA (PMID 36331819)
- [perfluorooctane sulfonic acid co-treated with Pectins] results in decreased expression of PYGM mRNA (PMID 36331819)
- [perfluorooctane sulfonic acid co-treated with Cellulose] results in increased expression of PYROXD2 mRNA (PMID 36331819)
- [perfluorooctane sulfonic acid co-treated with Inulin] results in increased expression of PYROXD2 mRNA (PMID 36331819)
- [perfluorooctane sulfonic acid co-treated with Pectins] results in increased expression of PYROXD2 mRNA (PMID 36331819)
- [perfluorooctane sulfonic acid co-treated with Cellulose] results in decreased expression of PYURF mRNA (PMID 36331819)
- [perfluorooctane sulfonic acid co-treated with Cellulose] results in decreased expression of PZP mRNA (PMID 36331819)
- [perfluorooctane sulfonic acid co-treated with Inulin] results in decreased expression of PZP mRNA (PMID 36331819)
- [perfluorooctane sulfonic acid co-treated with Pectins] results in decreased expression of PZP mRNA (PMID 36331819)
- [perfluorooctane sulfonic acid co-treated with Cellulose] results in decreased expression of QKI mRNA (PMID 36331819)
- [perfluorooctane sulfonic acid co-treated with Cellulose] results in decreased expression of QSOX1 mRNA (PMID 36331819)
- [perfluorooctane sulfonic acid co-treated with Inulin] results in decreased expression of QSOX1 mRNA (PMID 36331819)
- [perfluorooctane sulfonic acid co-treated with Pectins] results in decreased expression of QSOX1 mRNA (PMID 36331819)
- [perfluorooctane sulfonic acid co-treated with Inulin] results in increased expression of QTRT1 mRNA (PMID 36331819)
- [perfluorooctane sulfonic acid co-treated with Cellulose] results in increased expression of R74862 mRNA (PMID 36331819)
- [perfluorooctane sulfonic acid co-treated with Pectins] results in increased expression of RAB11A mRNA (PMID 36331819)
- [perfluorooctane sulfonic acid co-treated with Inulin] results in decreased expression of RAB11B-PS2 mRNA (PMID 36331819)
- [perfluorooctane sulfonic acid co-treated with Cellulose] results in decreased expression of RAB11FIP3 mRNA (PMID 36331819)
- [perfluorooctane sulfonic acid co-treated with Cellulose] results in increased expression of RAB11FIP5 mRNA (PMID 36331819)
- [perfluorooctane sulfonic acid co-treated with Cellulose] results in decreased expression of RAB14 mRNA (PMID 36331819)
- [perfluorooctane sulfonic acid co-treated with Cellulose] results in decreased expression of RAB1A mRNA (PMID 36331819)
- [perfluorooctane sulfonic acid co-treated with Inulin] results in decreased expression of RAB1A mRNA (PMID 36331819)
- [perfluorooctane sulfonic acid co-treated with Cellulose] results in increased expression of RAB1B mRNA (PMID 36331819)
- [perfluorooctane sulfonic acid co-treated with Inulin] results in increased expression of RAB1B mRNA (PMID 36331819)
- [perfluorooctane sulfonic acid co-treated with Pectins] results in increased expression of RAB1B mRNA (PMID 36331819)
- [perfluorooctane sulfonic acid co-treated with Cellulose] results in increased expression of RAB20 mRNA (PMID 36331819)
- [perfluorooctane sulfonic acid co-treated with Inulin] results in decreased expression of RAB23 mRNA (PMID 36331819)
- [perfluorooctane sulfonic acid co-treated with Pectins] results in decreased expression of RAB29 mRNA (PMID 36331819)
- [perfluorooctane sulfonic acid co-treated with Cellulose] results in decreased expression of RAB30 mRNA (PMID 36331819)
- [perfluorooctane sulfonic acid co-treated with Cellulose] results in increased expression of RAB31 mRNA (PMID 36331819)
- [perfluorooctane sulfonic acid co-treated with Inulin] results in increased expression of RAB34 mRNA (PMID 36331819)
